MNXR166300: proline dehydrogenase

Reaction: (S)-1-pyrroline-5-carboxylate + H(+) + a quinol = L-proline + a quinone
Mass and charge balanced.
EC numbers: 1.5.5.2 (proline dehydrogenase)

The same reaction in each source database:
- Rhea 23784: L-proline + a quinone = (S)-1-pyrroline-5-carboxylate + a quinol + H(+)
